Organism: Homo sapiens
Location: Cell membrane; Multi-pass membrane protein; Multi-pass membrane protein; Cell junction; synapse; postsynaptic cell membrane
General function: Involved in ion transport
Specific function: GABA, the major inhibitory neurotransmitter in the vertebrate brain, mediates neuronal inhibition by binding to the GABA/benzodiazepine receptor and opening an integral chloride channel
Domains: Neur_chan_LBD (PF02931), Neur_chan_memb (PF02932)

Associated metabolites
Chloride ion; gamma-Aminobutyric acid; Lorazepam (PMID 20138190, 11752090, 18384456); Ethchlorvynol (PMID 17139284, 17016423); Temazepam (PMID 18384456, 20138190); Butabarbital (PMID 11264449, 10209232); Butalbital (PMID 11264449, 10209232); Talbutal (PMID 11264449, 10209232); Pentobarbital (PMID 11264449, 10209232); Clobazam (PMID 11752090, 18384456); Meprobamate (PMID 9067327, 19244096); Alpha-hydroxyalprazolam (PMID 18384456); Secobarbital (PMID 11264449, 10209232); Metharbital (PMID 11264449, 10209232); Chlordiazepoxide (PMID 11752090, 18384456); Adinazolam (PMID 6320036, 6148400); Thiopental (PMID 11264449, 10209232); Clorazepate (PMID 11752090, 18384456); Midazolam (PMID 11752090, 18384456); Flurazepam (PMID 11752090, 18384456); Primidone (PMID 11264449, 10209232); Halazepam (PMID 6738302, 2867566); Oxazepam (PMID 11752090, 18384456); Methylphenobarbital (PMID 11264449, 10209232, 21194017); Triazolam (PMID 11752090, 18384456); Clonazepam (PMID 11752090, 18384456); Zopiclone (PMID 19942638, 18973287, 6135616, 20303942); Flumazenil (PMID 19907641, 19411525, 17306436, 18175099, 18788841, 17368613); Estazolam (PMID 639854, 2889803); Amobarbital (PMID 11264449, 10209232); Aprobarbital (PMID 11264449, 10209232); Butethal (PMID 11264449, 10209232); Heptabarbital (PMID 11264449, 10209232); 3'-Hydroxyhexobarbital (PMID 11264449, 10209232); Flunitrazepam (PMID 17139284, 17016423, 20858465, 20638393); Bromazepam (PMID 18384456); Clotiazepam (PMID 18855614); Fludiazepam (PMID 2857046); Prazepam (PMID 7773620); Quazepam (PMID 3017690, 2892106); Cinolazepam (PMID 7849137); Nitrazepam (PMID 11752090, 18384456); Ethanol (PMID 17591544, 12921221)

Gene Ontology
Component: cell part; postsynaptic membrane; membrane; membrane part; intrinsic to membrane; integral to membrane
Function: molecular transducer activity; gaba-a receptor activity; gaba receptor activity; extracellular ligand-gated ion channel activity; ligand-gated ion channel activity; ion channel activity; ion transmembrane transporter activity; substrate-specific transmembrane transporter activity; transmembrane transporter activity; transmembrane receptor activity; receptor activity; transporter activity; signal transducer activity
Process: g-protein coupled receptor protein signaling pathway; ion transport; anion transport; inorganic anion transport; cell surface receptor linked signaling pathway; signaling pathway; signaling; transport; establishment of localization; gamma-aminobutyric acid signaling pathway; chloride transport

References
PMID 14702039, PMID 15489334, PMID 17370265, PMID 8388764, PMID 1321750, PMID 9205108

Protein: Gamma-aminobutyric acid receptor subunit alpha-5 (gene GABRA5, UniProt P31644, HMDBP08202, locus 15q11.2-q12); also called GABA(A) receptor subunit alpha-5